Relations of Homo sapiens DDX20 in Comparative Toxicogenomics Database, through Pathway Commons
This database curates links between chemicals and genes. Its gene-to-gene pairs are inferred by rule, often only because both genes are linked to the same chemical, so the cited papers may not show a direct effect.

DDX20 has its expression controlled by FGF2 [PMID 37664457].
DDX20 has its state changed by OGA.
DDX20 is affected by (+)-catechin [PMID 24763279]; CGP 52608 [PMID 28238834]; FR900359 [PMID 37730182]; Lactic Acid [PMID 30851411]; Resveratrol [PMID 23557933]; all-trans-retinoic acid [PMID 33167477]; benzo[e]pyrene [PMID 30157460]; bisphenol A [PMID 25181051, 31601247, 33670352, 34947998, 37567409]; caffeine [PMID 35688186]; copper(II) sulfate [PMID 19549813]; coumarin [PMID 35688186]; cyclosporin A [PMID 25562108]; cylindrospermopsin [PMID 24921660]; enzyme inhibitor [PMID 23301498]; formaldehyde [PMID 20655997]; fulvestrant [PMID 31601247]; hexadecanoic acid [PMID 28073184]; hydrogen peroxide [PMID 20044591]; ivermectin [PMID 32959892]; methapyrilene [PMID 30157460]; paracetamol [PMID 21420995]; quercetin [PMID 21632981]; ribonucleotide; sodium arsenite [PMID 30528433]; valproic acid [PMID 23179753, 25979313, 27188386].
DDX20 is in a complex with RORA.